Reaction: acetyl-CoA (MNXM1104266) + L-2-aminoadipate (MNXM1368894) + H(+) (MNXM1) = CoA (MNXM727276) + N-acetyl-L-2-aminoadipic acid (MNXM733788)
Mass and charge balanced.
Compounds:
- acetyl-CoA (MNXM1104266; chebi:57288), C23H34N7O17P3S, charge -4, SMILES CC(=O)SCCNC(=O)CCNC(=O)[C@H](O)C(C)(C)COP(=O)([O-])OP(=O)([O-])OC[C@H]1O[C@@H](N2C=NC3=C2N=CN=C3N)[C@H](O)[C@@H]1OP(=O)([O-])[O-]
- L-2-aminoadipate (MNXM1368894; chebi:58672), C6H10NO4, charge -1, SMILES [NH3+][C@@H](CCCC(=O)[O-])C(=O)[O-]
- H(+) (MNXM1; mnx:PROTON), H, charge 1, SMILES [H+]
- CoA (MNXM727276; chebi:57287), C21H32N7O16P3S, charge -4, SMILES CC(C)(COP(=O)([O-])OP(=O)([O-])OC[C@H]1O[C@@H](N2C=NC3=C2N=CN=C3N)[C@H](O)[C@@H]1OP(=O)([O-])[O-])[C@@H](O)C(=O)NCCC(=O)NCCS
- N-acetyl-L-2-aminoadipic acid (MNXM733788; chebi:31885), C8H13NO5, charge 0, SMILES CC(=O)N[C@@H](CCCC(=O)O)C(=O)O

The same reaction in each source database:
- MetaCyc: L-2-aminoadipate + acetyl-CoA = H+ + N2-acetyl-alpha-aminoadipate + coenzyme A
- ModelSEED: Acetyl-CoA + L-2-Aminoadipate = CoA + H+ + N2-Acetyl-L-aminoadipate

Names: L-2-aminoadipate N-acetyltransferase; RXN-5181.c
EC numbers: 2.3.1
Source identifiers: MetaCyc RXN-5181, ModelSEED rxn24059
MetaNetX MNXR121789
